A human gene variant entry

Variations:
- mutations; OmimVar: 600712

Networks:
- Spliceosome (nt06547)

Diseases:
- Au-Kline syndrome (H01930)

Name of this variant: HNRNPK mutation
KEGG variant 3190v1, Homo sapiens
Type: Loss of function
Gene: HNRNPK  heterogeneous nuclear ribonucleoprotein K isoform b

References:
- Au PYB et al. GeneMatcher aids in the identification of a new malformation syndrome with intellectual disability, unique facial dysmorphisms, and skeletal and connective  tissue abnormalities caused by de novo variants in HNRNPK. Hum Mutat 36:1009-1014 (2015) doi:10.1002/humu.22837
